MNXR147699: ATP:[protein]-L-tyrosine O-phosphotransferase

Reaction: H(+) (MNXM1) + ATP (MNXM3) + Protein tyrosine (MNXM7713) = ADP (MNXM40333) + Protein tyrosine phosphate (MNXM728695)
Mass and charge balanced.
Compounds:
- H(+) (MNXM1; mnx:PROTON), H, charge 1, SMILES [H+]
- ATP (MNXM3; chebi:30616), C10H12N5O13P3, charge -4, SMILES NC1=NC=NC2=C1N=CN2[C@@H]1O[C@H](COP(=O)([O-])OP(=O)([O-])OP(=O)([O-])[O-])[C@@H](O)[C@H]1O
- Protein tyrosine (MNXM7713; keggC:C00585), C10H10N2O3*2, charge 0, SMILES [*]NC(=O)[C@H](CC1=CC=C(O)C=C1)NC([*])=O
- ADP (MNXM40333; chebi:456216), C10H12N5O10P2, charge -3, SMILES NC1=NC=NC2=C1N=CN2[C@@H]1O[C@H](COP(=O)([O-])OP(=O)([O-])[O-])[C@@H](O)[C@H]1O
- Protein tyrosine phosphate (MNXM728695; keggC:C01167), C10H11N2O6P*2, charge 0, SMILES [*]NC(=O)[C@H](CC1=CC=C(OP(=O)(O)O)C=C1)NC([*])=O
EC numbers: 2.7.10.1 (receptor protein-tyrosine kinase); 2.7.10.2 (non-specific protein-tyrosine kinase); 2.7.10.3 (bacterial tyrosine kinase); 2.7.12.1 (dual-specificity kinase); 2.7.12.2 (mitogen-activated protein kinase kinase)

The same reaction in each source database:
- KEGG R02584 (ATP:[protein]-L-tyrosine O-phosphotransferase): ATP + Protein tyrosine <=> ADP + Protein tyrosine phosphate
- ModelSEED rxn06181 (ATP:[protein]-L-tyrosine O-phosphotransferase; ATP:[protein]-L-tyrosine O-phosphotransferase (non-specific); R02584): ATP + Protein tyrosine = ADP + H+ + Protein tyrosine phosphate
